Reaction: H2O + Sulfatide <-> Sulfate + D-Galactosylceramide (SABIO-RK)
Pathways: Metabolic pathways; Sphingolipid metabolism
KEGG Reaction: R04856